Relations of Homo sapiens HVCN1 in Comparative Toxicogenomics Database, through Pathway Commons
Gene-to-gene relations here were derived automatically, often by joining two papers through a shared chemical. They need not mean that one gene acts on the other.

HVCN1 is affected by 2,3,7,8-tetrachlorodibenzodioxine [PMID 22574217]; 5-aza-2'-deoxycytidine [PMID 21856257]; CGP 52608 [PMID 28238834]; N(alpha)-methyl-L-tryptophan [PMID 31054353]; all-trans-retinoic acid [PMID 33167477]; benzo[a]pyrene [PMID 27901495]; bis(2-ethylhexyl) phthalate [PMID 31163220]; cisplatin [PMID 27594783]; ethyl methanesulfonate [PMID 23649840]; formaldehyde [PMID 23649840]; methyl methanesulfonate [PMID 23649840]; nickel atom [PMID 23195993]; niclosamide [PMID 36318118]; paracetamol [PMID 26690555]; sodium arsenite [PMID 28589171]; testosterone [PMID 33359661]; triclosan [PMID 30510588]; valproic acid [PMID 29154799].
HVCN1 is in a complex with RORA.